A lipid-related gene of Drosophila melanogaster (LIPID MAPS Proteome Database).

Catalytic Activity: (R)-mevalonate + CoA + 2 NADP(+) = (S)-3- hydroxy-3-methylglutaryl-CoA + 2 NADPH.
Pathway: Metabolic intermediate biosynthesis; (R)-mevalonate biosynthesis; (R)-mevalonate from acetyl-CoA: step 3/3.
Similarity: Belongs to the HMG-CoA reductase family.
Subcellular Location: Endoplasmic reticulum membrane ; Multi-pass membrane protein .
GO function: NADP binding (IEA); hydroxymethylglutaryl-CoA reductase (NADPH) activity (IEA)
GO process: coenzyme A metabolic process (IEA); isoprenoid biosynthetic process (IEA)
GO component: endoplasmic reticulum membrane (IEA); integral component of membrane (IEA)
Domains: Hydroxymethylglutaryl-CoA reductase, N-terminal; Hydroxymethylglutaryl-CoA reductase, class I/II; Hydroxymethylglutaryl-CoA reductase, class I/II, NAD/NADP-binding domain; Hydroxymethylglutaryl-CoA reductase, class I/II, catalytic domain; Hydroxymethylglutaryl-CoA reductase, class I/II, conserved site; Hydroxymethylglutaryl-CoA reductase, class I/II, substrate-binding domain; Hydroxymethylglutaryl-CoA reductase, eukaryotic/arcaheal type; Hydroxymethylglutaryl-CoA reductase, metazoan; Sterol-sensing domain

This is Hmgcr, HMG Coenzyme A reductase (Drosophila melanogaster).